Pathway figure: Primary-cilium-related signaling pathways
Paper: Effects of microgravity mechanotransduction in bone tissue and cells: systematic review on primary cilium-dependent mechanisms. Domiziano D. Tosi, et al. NPJ Microgravity. 2026;12(NA). PMC12895040, F3
Automatic matches of the figure's words to Homo sapiens gene names (unchecked): MST1, LATS1, APC, LATS2

Caption: Schematic representation of primary cilium-related signaling pathways: Hippo pathway in the OFF state (left) does not present PC, thus leading to phosphorylation of MST1/2 by Rassf and subsequently degradation of YAP/TAZ, and in the ON state (right) where the presence of PC blocks the phosphorylation of MST1/2 complex permitting the localization of YAP/TAZ protein in the nuclear compartment62 (a), the NOTCH pathway is regulated the Presenlin, present in the basal body of the PC, cleaving the NCID domain from the NOTCH membrane protein, leading it to migrate to the nucleus and activating target genes expression64,65 (b); the non-canonical WNT/Ca2+ pathway is activated by fluid flow that by bending primary cilium permit the entrance of Ca2+ (green circles) from TRPP1/2, this then increase the expression of Inversin, present on the primary cilium base. Inversin then migrates to the cytoskeleton and blocks β-catenin translocation to the nucleus. Meanwhile, calcium is stored inside the cilioplasm71 (c). Created with BioRender.com
